The Lysyl Phosphatidylglycerol Synthase/Flippase (MprF) Family (TC 4.H.1)
============================================================

Transporter Classification Database family. Class 4: Group Translocators; subclass 4.H: . Superfamily: Major Facilitator (MFS) Superfamily. 19 transport systems.

4.H.1.1.1  The 14 TMS FmtC (MprF: Multiple peptide resistance factor) protein of 840 aas, involved in methicillin and daptomycin resistance. Residues 1-550 comprise a 14TMS MFS permease domain while residues 551-840 comprise a "phosphatidylglycerol lysyl transferase" (or synthetase) domain (DUF2156), also called "lysyl cardiolipid synthase" (Oku et al. 2004; Staubitz et al. 2004; Ernst et al. 2009). FmtC may be distantly related to lysyl-tRNA synthetases (TC# 9.B.111). Similar to 2.A.1.3.44 in all these respects. Ernst et al. 2015 and Slavetinsky et al. 2012 have reported that TMSs 1-6 of FmtC of S. aureus is a flippase for lysylinated phosphatidyl glycerol, and that the entire system is a dimer.
  Example: FmtC of Staphylococcus aureus (D1QCY9) [Bacteria]
  Protein: D1QCY9 - FmtC (MrpF) protein - Staphylococcus aureus A9765 - 15 TMS - Cell membrane / Multi-pass membrane protein

4.H.1.1.2  Putative oxacillin resistance-associated protein, FmtC (872 aas; 14 N-terminal TMSs (residues 1-530) plus a largely hydrophilic DUF2156 domain (residues 531-872). Similar throughout its length to FmtC of Staphylococcus aureus (2.A.1.3.35). Residues 67-326 (TMSs 2-8) are homologous to residues 527-786 (TMSs 8-14) in Rv0585c of Mycobacterium tuberculosis (2.A.1.3.43). Residues 6-314 are also homologous to an extra hydrophobic domain in Mg2+ P-type ATPases (3.A.3.4.3 and 3.A.3.4.4). The C-terminal domain belongs to the DUF2156 superfamily. Homologues of the hydrophilic domain retrieved with NCBI BLAST searches are annotated as "putative" lysylphosphatidyl-glycerol synthetase. Some include full length MFS fusion proteins.
  Example: FmtC of Brucella melitensis (D1F3T8) [Bacteria]
  Protein: D1F3T8 - Putative uncharacterized protein - Brucella melitensis bv. 3 str. Ether - 15 TMS
  Pfam: PF03706

4.H.1.1.3  Putative MFS permease of 537 aas and 13 TMSs. TMSs 10-13 show substantial sequence similarity with TMSs 2-5 in 9.B.111.1.1 and 9.B.111.1.2).
  Example: Putative MFS permease of Bilophila wadsworthia (E5Y3Y1) [Bacteria]
  Protein: E5Y3Y1 - Putative uncharacterized protein - Bilophila wadsworthia 3_1_6 - 13 TMS
  Pfam: PF03706

4.H.1.1.4  Bifunctional lysylphosphatidylglycerol flippase/synthetase of 850 aas and 15 TMSs in a 14 + 1 TMS arrangement, MprF. The structure of the C-terminal synthase domain has been determined (Hebecker et al. 2015).
  Example: MprF of Bacillus licheniformis
  Substrates: phosphatidylglycerol(1-)
  Protein: WP_085537946 - WP_085537946.1 bifunctional lysylphosphatidylglycerol flippase/synthetase MprF - Bacillus licheniformis - 17 TMS

4.H.1.1.5  Bifunctional alanyl phosphatidylglycerol flippase/synthetase MprF of 878 aas and 15 TMSs in a 14 + 1 TMS arrangement.The structure of the synthase domain has been determined (Hebecker et al. 2015). There may be a C-terminal TMS in addition to the 15 TMSs cited above.
  Example: MprF of Pseudomonas aeruginosa
  Substrates: 3-O-L-alanyl-1-O-phosphatidylglycerol zwitterion
  Protein: WP_106451403.1 - bifunctional lysylphosphatidylglycerol flippase/synthetase MprF - Pseudomonas aeruginosa - 15 TMS

4.H.1.1.6  Annotated as a putative lysyl tRNA synthetase with 7 putative N-terminal TMSs plus one putative C-terminal TMS. Pylogenetically, it clusters with the lysyl phosphatidyl glycerol synthases (ligases).
  Example: Putative fusion protein of Anabaena variablis [Cyanobacteria]
  Protein: Q3M879 - Uncharacterized protein - Anabaena variabilis (strain ATCC 29413 / PCC 7937) - 7 TMS

4.H.1.1.7  DUF2156 domain-containing protein of 893 aas and 15 putative TMSs, 14 N-terminal and 1 C-terminal. The DUF2156 domain is the C-terminal hydrophilic domain.
  Example: DUF2156 protein of Bifidobacterium pseudolongum
  Protein: WP_101456069 - WP_101456069.1 DUF2156 domain-containing protein - Bifidobacterium pseudolongum - 14 TMS

4.H.1.1.8  Uncharacterized protein of 867 aas and 14 putative TMSs.
  Example: UP of Lactobacillus plantarum
  Protein: KZU99864 - KZU99864.1 membrane protein - Lactobacillus plantarum - 14 TMS

4.H.1.1.9  Bifunctional lysylphosphatidylglycerol flippase/synthetase, MprF, of 848 aas and 14 TMSs in a 2 + 6 + 6 arrangement.
  Example: MprF of Hyphomonas adhaerens
  Protein: WP_051595943 - WP_051595943.1 bifunctional lysylphosphatidylglycerol flippase/synthetase MprF - Hyphomonas adhaerens - 18 TMS

4.H.1.1.10  Bifunctional lysylphosphatidylglycerol flippase/synthetase, MprF, of 850 aas and 15 or 16 putative TMSs in a 14 or 15 (N-terminal) +1 (C-terminal) TMS arrangement.
  Example: MprF of Candidatus Brocadia sp.
  Protein: RIJ99294 - RIJ99294.1 bifunctional lysylphosphatidylglycerol flippase/synthetase MprF - Candidatus Brocadia sp. - 16 TMS

4.H.1.1.11  Lysyl tRNA synthetase of 601 aas and 7 or 8 putative TMSs in an apparent 6 + 1 TMS arrangement, possibly with an additional C-terminal TMS, LysS (shows sequence similarity to MFS permease-like proteins with TC#s 4.H.1 and 2.A.1.3.9).
  Example: LysSl of Streptomyces coelicolor (Q9X8H7) [Bacteria]
  Protein: Q9X8H7 - Putative integral membrane lysyl-tRNA synthetase - Streptomyces coelicolor - 6 TMS
  Pfam: PF09924

4.H.1.1.12  Lysyl tRNA synthetase, LysS2 (shows extensive sequence similarity to MFS permease-like proteins with TC#s 4.H.1.1.
  Example: LysS2 of Streptomyces coelicolor (O69916) [Bacteria]
  Protein: O69916 - Putative integral membrane lysyl-tRNA synthetase - Streptomyces coelicolor - 6 TMS
  Pfam: PF09924

4.H.1.1.13  DUF2156 domain-containing protein of 608 aas and 6 putative N-terminal TMSs, possibly followed by more, including one at the C-terminus.
  Example: DUF2156 protein of Kitasatospora cheerisanensis
  Protein: WP_035864930 - WP_035864930.1 DUF2156 domain-containing protein - Kitasatospora cheerisanensis - 6 TMS

4.H.1.1.14  DUF2156 domain-containing protein of 584 aas and 7 N-terminal TMSs.
  Example: DUF2156 of Frankia coriariae
  Protein: WP_047224658 - WP_047224658.1 DUF2156 domain-containing protein - Frankia coriariae - 3 TMS

4.H.1.1.15  Lysine-tRNA ligase of 909 aas and 6 central putatve TMSs (residues 401 to 560) with a C-terminal ligase domain. The transmembrane domain of this protein shows poor sequence similarity with other members of this family and with MFS porters.
  Example: tRNA ligase of Solirubrobacter pauli
  Protein: WP_121250785 - WP_121250785.1 lysine--tRNA ligase - Solirubrobacter pauli - 2 TMS

4.H.1.2.1  Rv0585c; 795aas: 1 - 220aas, TMSs 1-6; 221-490aas, kinase domain; 491-795, TMS: 7-14. The C-terminal 8 TMS hydrophobic domain is homologous to an N-terminal domain in fused Mg2+-ATPases (3.A.3.4.3 and 3.A.3.4.4) and members of the MFS.
  Example: Rv0585c of Mycobacterium tuberculosis (O53781) [Bacteria]
  Protein: Rv0585c (O53781) - PROBABLE CONSERVED INTEGRAL MEMBRANE PROTEIN - Mycobacterium tuberculosis - 15 TMS
  PMIDs: 9634230
  Pfam: PF03706

4.H.1.2.2  Uncharacterized flippase-like domain-containing protein of 305 aas and 10 TMSs.
  Example: UP of Streptomyces humi
  Protein: WP_046728225.1 - flippase-like domain-containing protein - Streptomyces humi - 10 TMS

4.H.1.2.3  Flippase-like domain-containing protein of 835 aas and 16 TMSs in a 6 + 6 + 4 TMS arrangement.
  Example: Flippase of Jiangella alba
  Protein: WP_083289127 - WP_083289127.1 flippase-like domain-containing protein - Jiangella alba - 16 TMS

4.H.1.2.4  Uncharacterized protein of 1068 aas and 14 TMSs in a 6 + 5 + 3 TMS arrangment (UPF0104 family).
  Example: UP of Bacillus pumilus [.]
  Protein: VDG77260.1 - Uncharacterised protein family (UPF0104) - Bacillus pumilus - 14 TMS